NAD synthetase, NH3-dependent (NH(3)-dependent NAD(+) synthetase, nadE, UniProt P18843)

Organism: Escherichia coli K-12
EC: 6.3.1.5
Copies in the complex: 2

Reactions catalysed
Nicotinic acid adenine dinucleotide + Water + L-Glutamine + Adenosine triphosphate => Hydrogen Ion + Adenosine monophosphate + Pyrophosphate + L-Glutamic acid + NAD
Nicotinic acid adenine dinucleotide + Adenosine triphosphate + Ammonium => Hydrogen Ion + Adenosine monophosphate + Pyrophosphate + NAD

Function
Involved in NAD+ synthase (glutamine-hydrolyzing) activity. Catalyzes a key step in NAD biosynthesis, transforming deamido-NAD into NAD by a two-step reaction.